Atenolol: biotransformation pathway (enviPath, EAWAG-BBD)

Atenolol is one of the most commonly prescribed cardioselective b-adrenergic blockers, used in antihypertensive, antianginal and antiarrhythmic treatment. After human consumption, it is excreted via urine mainly as an unchanged compound (90%), with a small percentage of atenolol glucuronide (0.8–4.4%) and hydroxyatenolol (1.1–4.4%, hydroxylation of the benzylic position) (Radjenovic et al., 2008). Atenolol has been found to be partially removed in wastewater treatment plants, which has been shown to be mainly due to biotransformation. In laboratory studies with sludge from both the aerobic stages of full-scale conventional activated sludge treatment plants and sludge from a laboratory-scale membrane bioreactor, it was shown to be quantitatively transformed to the carboxylic acid product of primary amide hydrolysis, atenolol acid (Radjenovic et al., 2008; Helbling et al., 2010). Atenolol acid has been observed to be further degraded, but so far no products of further transformation have been identified.